Relations of Homo sapiens RBM41 in Comparative Toxicogenomics Database, through Pathway Commons
This database curates links between chemicals and genes. Its gene-to-gene pairs are inferred by rule, often only because both genes are linked to the same chemical, so the cited papers may not show a direct effect.

RBM41 has its expression controlled by TP53 [PMID 19946333].
RBM41 is affected by 17beta-estradiol [PMID 19167446, 32145629]; FR900359 [PMID 37730182]; aflatoxin B1 [PMID 27153756]; aristolochic acid A [PMID 33212167]; benzo[a]pyrene [PMID 27901495]; benzo[a]pyrene diol epoxide I [PMID 26238291]; copper(II) sulfate [PMID 19549813]; coumestrol [PMID 19167446]; dicrotophos [PMID 28302478]; ethyl methanesulfonate [PMID 23649840]; formaldehyde [PMID 23649840]; methyl methanesulfonate [PMID 23649840]; methylmercury chloride [PMID 28001369]; perfluorohexanesulfonic acid [PMID 25812627]; perfluorononanoic acid [PMID 25812627]; perfluorooctane-1-sulfonic acid [PMID 25812627, 27153767]; perfluorooctanoic acid [PMID 25812627]; ribonucleotide; testosterone enanthate [PMID 17440010]; valproic acid [PMID 25979313, 28001369].